matn1 (ZFIN:ZDB-GENE-050307-3)
GO-CAM causal activity model. Organism: Danio rerio.

Annotated activities:
- matn1 acts causally upstream of or within cartilage development [mutant phenotype: PMID 24293366]